Published model iRS605_fixed: Riboflavin metabolism
Organism: an organism that the file does not name
2 reactions.
The model file names no subsystems; reactions are grouped by the subsystem or pathway that their identifiers have in BiGG, VMH, KEGG or MetaCyc, so a group may be only a fragment of its pathway.

reaction | equation | compartment | EC | gene rule | PMID
ACP1e: acid phosphatase, extracellular (secreted) | flavin mononucleotide + H2O -> Phosphate + Riboflavin | extracellular space | 3.1.3.102, 3.1.3.2 | - | -
GTPCII: GTP cyclohydrolase II | GTP + 3 H2O -> 2,5-Diamino-6-hydroxy-4-(5'-phosphoribosylamino)-pyrimidine + Formate + 2 H+ + Diphosphate | cytosol | - | - | -